Organism: Prochlorococcus marinus (strain SARG / CCMP1375 / SS120)

Member: 7-cyano-7-deazaguanine synthase, gene queC (Pro_1855), UniProt Q7V9H8, EC 6.3.4.20
  7-carboxy-7-carbaguanine + NH4(+) + 2 ATP => 7-cyano-7-carbaguanine + 2 AMP + 2 diphosphate + 2 H(+) [RHEA:27982]
  7-carboxy-7-carbaguanine + ATP + H(+) => 7-carboxyadenylyl-7-carbaguanine + diphosphate [RHEA:85175]
  7-carboxyadenylyl-7-carbaguanine + NH4(+) => 7-amido-7-carbaguanine + AMP + 2 H(+) [RHEA:85179]
  7-amido-7-carbaguanine + ATP => 7-iminomethyladenylyl-7-carbaguanine + diphosphate [RHEA:85183]
  7-iminomethyladenylyl-7-carbaguanine => 7-cyano-7-carbaguanine + AMP + H(+) [RHEA:85187]
  Cofactors: Zn(2+)
  Function: Catalyzes the ATP-dependent conversion of 7-carboxy-7-deazaguanine (CDG) to 7-cyano-7-deazaguanine (preQ(0)).
  Evidence for the pathway: by sequence model
Member: 7-carboxy-7-deazaguanine synthase, gene queE (Pro_1854), UniProt Q7V9H9, EC 4.3.99.3
  6-carboxy-5,6,7,8-tetrahydropterin + H(+) = 7-carboxy-7-carbaguanine + NH4(+) [RHEA:27974]
  Cofactors: [4Fe-4S] cluster, S-adenosyl-L-methionine, Mg(2+)
  Function: Catalyzes the complex heterocyclic radical-mediated conversion of 6-carboxy-5,6,7,8-tetrahydropterin (CPH4) to 7-carboxy-7-deazaguanine (CDG), a step common to the biosynthetic pathways of all 7-deazapurine-containing compounds.
  Evidence for the pathway: by sequence model

Pathway: 7-cyano-7-deazaguanine biosynthesis (purine metabolism) in Prochlorococcus marinus (strain SARG / CCMP1375 / SS120).
